Organism: Corynebacteriaceae
Source: RegPrecise 3
Regulator type: Transcription factor
Regulation mode: repressor (activator)
Genomes: Corynebacterium jeikeium K411 (3 genes); Corynebacterium urealyticum DSM 7109 (3 genes); Corynebacterium aurimucosum ATCC 700975 (3 genes)
Most common sites: TTAGAAACACCCTGTTTTTAT, TTGGCAACACATCGTTGCTAA, TTGGCAACGCCTTGTTTTCAT, TTGGCAACACGGTGTTGCTAA, TTAGAAACATAGTGTTGCCAT, ATAGAAACAGAATGTTTCTAT

Regulated gene orthologs, most conserved first:
- jk1421 (Predicted ABC transporter, permease protein): 3 of 3 genomes (jk1421, cur_0150, cauri_1677)
- jk1422 (Predicted ABC transporter, ATP-binding protein): 3 of 3 genomes (jk1422, cur_0149, cauri_1678)
- jk1423 (Predicted transcriptional regulator, TetR family): 3 of 3 genomes (jk1423, cur_0148, cauri_1679)

Regulog: Jk1423 - Corynebacteriaceae
Regulator family: TetR
